Organism: Escherichia coli O8 (strain IAI1)

Member: tRNA-cytidine(32) 2-sulfurtransferase, gene ttcA (ECIAI1_1374), UniProt B7LYL5, EC 2.8.1.-
  cytidine(32) in tRNA + S-sulfanyl-L-cysteinyl-[cysteine desulfurase] + AH2 + ATP => 2-thiocytidine(32) in tRNA + L-cysteinyl-[cysteine desulfurase] + A + AMP + diphosphate + H(+) [RHEA:57048]
  Cofactors: Mg(2+), [4Fe-4S] cluster
  Location: Cytoplasm
  Evidence for the pathway: by sequence model
Member: Sulfur carrier protein TusA, gene tusA (ECIAI1_3617), UniProt B7M2N3
  Location: Cytoplasm
  Function: Sulfur carrier protein involved in sulfur trafficking in the cell. Part of a sulfur-relay system required for 2-thiolation during synthesis of 2-thiouridine of the modified wobble base 5-methylaminomethyl-2-thiouridine (mnm(5)s(2)U) in tRNA. Interacts with IscS and stimulates its cysteine desulfurase activity. Accepts an activated sulfur from IscS, which is then transferred to TusD, and thus determines the direction of sulfur flow from IscS to 2-thiouridine formation. Also appears to be involved in sulfur transfer for the biosynthesis of molybdopterin.
  Evidence for the pathway: by sequence model

Pathway: tRNA modification in Escherichia coli O8 (strain IAI1).
